Organism: Vesicular stomatitis Indiana virus
Source: miRTarBase
Content: experimentally tested microRNA to target interactions; genes are those of the organism named

Repressed targets with strong evidence (1):
- VSIVgp5 (polymerase (L protein)): Luciferase reporter assay (site GUGUUCCGAGUUAUGGGCCA); PMID 17613256

microRNA: mmu-miR-24-3p
